CDP-ethanolamine(1-) (Homo sapiens): relations recorded in Recon X
The pairs below are inferred automatically from reactions and complexes. Any citations are for those, not for the pair itself.

CDP-ethanolamine(1-) is produced from CTP(4-) [PMID 9083101, 18583706]; O-phosphonatoethanaminium(1-); cytidine 5'-monophosphate(2-) [PMID 10191259, 12221122]; phosphatidylethanolamine [PMID 10191259, 12221122].
CDP-ethanolamine(1-) is used to produce 1-alkyl-2-acyl-sn-glycero-3-phosphoethanolamine; cytidine 5'-monophosphate(2-) [PMID 10191259, 10893425, 12216837, 12221122, 17132865]; phosphatidylethanolamine [PMID 10191259, 12221122].
CDP-ethanolamine(1-) reacts with 1,2-diacyl-sn-glycerol [PMID 10191259, 10893425, 12216837, 12221122, 17132865]; 1-alkyl-2-acyl-sn-glycerol; diglyceride.